Pathway figure: Biological diagram for the multiple signaling events underlying VPC specification
Paper: Simulation-based model checking approach to cell fate specification during Caenorhabditis elegans vulval development by hybrid functional Petri net with extension. Chen Li, et al. BMC Syst Biol. 2009;3:42-42. PMC2691733, F4
Text mining of the figure suggests these Drosophila melanogaster genes: te, ap, as, On, ru

Caption: Biological diagram for the multiple signaling events underlying VPC specification. Biological diagram for the multiple regulatory signaling pathways underlying VPC fate specification. Three VPCs (they can be P6.p, P7.p and P8.p, or P6.p, P5.p and P4.p) according to the relative distance to the AC are selected to depict the signaling crosstalk. In the rightmost cell, the EGF/MAPK pathway cannot be activated because the induced signal (indicated by a grey line) received by LET-23, is lower than the threshold for induction, and the VPC hence adopts the 3° fate. The induction signal with high concentration (indicated by a heavy black line) activates the EGF/MAPK pathway and causes the 1° fate. It also has been known that two transcription factors, LIN-31 and LIN-1 are likely to be the downregulation targets of the MAPK pathway []. Both LIN-31 and LIN-1 can be phosphorylated by MAPK kinase MPK-1. LIN-31 and LIN-1 usually form a complex that is disrupted by the phosphorylation of LIN-31, and LIN-1 dissociates from LIN-31 to let LIN-31 play a role in the proper specification of VPCs. On the other hands, ligands for LIN-12 are members of the "DSL" family, an acronym derived from canonical ligands from Drosophila (Delta, Serrate) and C. elegans (LAG-2). Binding of DSL ligands to LIN-12/Notch leads to the shedding of the LIN-12/Notch ectodomain (extracellular domain) via cleavage. The remaining transmembrane protein is cleaved constitutively, and the intracellular domain translocates to the nucleus, binding to the LAG-1 that usually exists as a transcription factor to repress lst genes. With the binding to LAG-1, lst genes expresses LST proteins to counteract the operations of EGF/MAPK pathways by inhibiting VPCs from becoming the 1° fate. For the details of LIN-12/Notch signaling in C. elegans, the readers are suggested to refer to [].
